# Anvatabart opadotin (USAN/INN)
KEGG drug D12583

Properties:
* Formula: C6670H10304N1740O2114S42
* Exact mass: 149946.0544
* Mol weight: 150038.37
* Type: Antibody-drug conjugate

Efficacy:
* Antineoplastic

Targets:
* ERBB2 (HER2, CD340)
* TUBB

Pathways of the targets:
* Pathways in cancer (hsa05200)

Classification:
* Target-based classification of drugs > Protein kinases > Receptor tyrosine kinases (RTK) > EGFR family > ERBB2 (HER2, CD340)
* Target-based classification of drugs > Not elsewhere classified > Cellular process > Cytoskeleton > TUBB

Cross-references:
* CAS: 2636710-07-9
* PubChem: 497620996
